Pathway figure: Traditional Chinese medicine for colorectal cancer treatment: potential targets and mechanisms of action
Paper: Traditional Chinese medicine for colorectal cancer treatment: potential targets and mechanisms of action. Jin-Fang Chen, et al. Chin Med. 2023;18:14. PMC9923939, F2
Text mining of the figure suggests these Homo sapiens genes: TNF, CD14, TRADD, TRAF2, MYD88, TRAF6, XIAP
Text mining of the figure suggests these Mus musculus genes: Tnf, Cd14, Tradd, Traf2, Myd88, Traf6, Xiap

Caption: The active compounds of TCM and the Chinese herb formula act on the NF/κB signaling pathway. WMW Wu Mei Wan, ZJW Zuo Jin Wan. The figure was created by Figdraw (https://www.figdraw.com/static/index.html#/)
